A biosynthetic gene cluster
Organism: Paenibacillus sp. M-152 (NCBI taxon 2487928)
Biosynthetic class: NRPS, Type I
Locus: CP034141.1, positions 2525121-2583691
Annotation: completeness unknown, quality questionable.

Genes, in cluster order
EGM68_11565 (AZH29358.1; 609 aa, + strand): ABC transporter ATP-binding protein. predicted role: transport
EGM68_11570 (AZH29359.1; 621 aa, + strand): ABC transporter ATP-binding protein. predicted role: transport
EGM68_11575 (AZH29360.1; 14129 aa, + strand): amino acid adenylation domain-containing protein. predicted role: biosynthetic; domain order Condensation_Starter - AMP-binding - PCP - Epimerization - TIGR01720 - Condensation_DCL - AMP-binding - PCP - Epimerization - TIGR01720 - Condensation_DCL - AMP-binding - PCP - Epimerization - TIGR01720 - Condensation_DCL - AMP-binding - PCP - Epimerization - TIGR01720 - Condensation_DCL - AMP-binding - PCP - Epimerization - TIGR01720 - Condensation_DCL - AMP-binding - PCP - Condensation_LCL - AMP-binding - PCP - Condensation_LCL - AMP-binding - PCP - Epimerization - TIGR01720 - Condensation_DCL - AMP-binding - PCP - Condensation_LCL - AMP-binding - PCP - Condensation_LCL
EGM68_11580 (AZH29361.1; 3748 aa, + strand): amino acid adenylation domain-containing protein. predicted role: biosynthetic; domain order AMP-binding - PCP - Condensation_LCL - AMP-binding - PCP - Epimerization - TIGR01720 - Condensation_DCL - AMP-binding - PCP - Thioesterase

References: PMID 30936101

This cluster makes tridecaptin M (MIBiG BGC0001843).

Compounds
tridecaptin M